Possible Homo sapiens genes, matched automatically to the figure's text: C6, CYP11A1, TBL1XR1, CYP17A1, C2, CYP11B1, CYP19A1, C1QA, C1QB, C1QC, C1R, C1S, BBS9

Caption: Schematic representation of the steroidogenic cascade involving the steroid hydroxylating cytochromes P450 (P450) that catalyze cleavage and/or hydroxylation of sequential substrates from cholesterol through pregnenolone, androstane and estrane (synthesis). The enzymes catalyzing each step are shown; cholesterol side chain cleavage (P450scc) cleaves the 6 carbon side chain (C6) from the 27 carbon skeleton (C27) releasing pregnenolone (C21). Subsequent metabolism by 17α-hydroxylase/17,20-lyase (P450c17) produces 17-hydroxypregnanes (C21) that are intermediates in the production of either corticoids or sex steroids. Metabolism of 17-hydroxypregnanes by 21-hydroxylase (P450c21) and 11β-hydroxylase (P450c11) directs the pathway toward corticoid production. Alternatively, cleavage of the 17-hydroxypregnanes in a second oxidation catalyzed by P450c17 directs the pathway to androgen (C19) synthesis and then, after three oxidations culminating in cleavage of a methyl, to estrogens (C18). Note that P450c11 and P450arom represent the terminal enzymes in the steroid synthetic cascade.
Paper: Adaptive Evolution of Mammalian Aromatases: Lessons From Suiformes. A. J. CONLEY, et al. J Exp Zool A Ecol Genet Physiol. ;311(5):346-357. PMC2693275, F1
Pathway figure: The steroidogenic cascade involving the steroid hydroxylating cytochromes P450 (P450) that catalyze cleavage and/or hydroxylation of sequential substrates from cholesterol through pregnenolone, androstane and estrane (synthesis)
